# NRP2+PLXNA2+PLXNA4
Organism: Homo sapiens
Identifier: complex of O60462_O75051_Q9HCM2

Regulation collected from pathway and interaction resources:
- SEMA3B (Semaphorin-3B) acts on NRP2+PLXNA2+PLXNA4 [ICELLNET; PMID 25335892]

Intercellular roles and location: adhesion, cell adhesion, cell surface, cell surface ligand, extracellular, plasma membrane, plasma membrane transmembrane, receptor, transmembrane